An enzyme

Name of this enzyme: Transferred to 1.3.8.5
EC 1.3.1.52
Class: Oxidoreductases > Acting on the CH-CH group of donors > With NAD+ or NADP+ as acceptor

Comment:
* Transferred entry: 2-methyl-branched-chain-enoyl-CoA reductase. Now EC 1.3.8.5, 2-methyl-branched-chain-enoyl-CoA reductase

History:
* EC 1.3.1.52 created 1992, deleted 2012
